MNXR146262: Enoyl Coenzyme A Hydratase

Reaction: 3-hydroxydocosanoyl-CoA (MNXM1363770) = (2E)-docosenoyl-CoA (MNXM741760) + H2O (WATER)
Mass and charge balanced.
Compounds:
- 3-hydroxydocosanoyl-CoA (MNXM1363770; chebi:71456), C43H74N7O18P3S, charge -4, SMILES CCCCCCCCCCCCCCCCCCCC(O)CC(=O)SCCNC(=O)CCNC(=O)[C@H](O)C(C)(C)COP(=O)([O-])OP(=O)([O-])OC[C@H]1O[C@@H](N2C=NC3=C2N=CN=C3N)[C@H](O)[C@@H]1OP(=O)([O-])[O-]
- (2E)-docosenoyl-CoA (MNXM741760; chebi:74692), C43H72N7O17P3S, charge -4, SMILES CCCCCCCCCCCCCCCCCCC/C=C/C(=O)SCCNC(=O)CCNC(=O)[C@H](O)C(C)(C)COP(=O)([O-])OP(=O)([O-])OC[C@H]1O[C@@H](N2C=NC3=C2N=CN=C3N)[C@H](O)[C@@H]1OP(=O)([O-])[O-]
- H2O (WATER; mnx:WATER), H2O, charge 0, SMILES [H]O[H]
EC numbers: 4.2.1.134 (very-long-chain (3R)-3-hydroxyacyl-CoA dehydratase)

The same reaction in each source database:
- BiGG HMR_3067 (Enoyl Coenzyme A Hydratase): 3-hydroxydocosanoyl-CoA (4-) = H2O H2O + Trans-docos-2-enoyl-CoA
- BiGG HMR_3108 (Enoyl Coenzyme A Hydratase): 3-hydroxydocosanoyl-CoA (4-) = H2O H2O + Trans-docos-2-enoyl-CoA
- BiGG RE0571C (RE0571): H2O H2O + Trans-docos-2-enoyl-CoA = 3-hydroxydocosanoyl-CoA (4-)
- VMH HMR_3067: Water + trans-docos-2-enoyl-CoA => 3-hydroxydocosanoyl-CoA
- VMH HMR_3108: Water + trans-docos-2-enoyl-CoA => 3-hydroxydocosanoyl-CoA
- VMH RE0571C: 3-hydroxydocosanoyl-CoA => Water + trans-docos-2-enoyl-CoA
